One subsystem of iS_1188, a genome-scale metabolic model of Shigella flexneri 2a str. 2457T: 22 reactions and 33 genes.

1. Enolase, EC 4.2.1.11
   D-Glycerate 2-phosphate <-> H2O + Phosphoenolpyruvate  (cytosol)
   Genes: eno

2. Pyruvate kinase, EC 2.7.1.40
   ADP + H+ + Phosphoenolpyruvate -> ATP + Pyruvate  (cytosol)
   Genes: pykA or pykF

3. Pyruvate dehydrogenase, EC 1.8.1.4, 1.2.1.51, 1.2.4.1, 2.3.1.12
   Coenzyme A + Nicotinamide adenine dinucleotide + Pyruvate -> Acetyl-CoA + CO2 + Nicotinamide adenine dinucleotide - reduced  (cytosol)
   Genes: aceE and aceF and lpdA

4. Phosphoenolpyruvate synthase, EC 2.7.9.2
   ATP + H2O + Pyruvate -> AMP + 2 H+ + Phosphoenolpyruvate + Phosphate  (cytosol)
   Genes: ppsA

5. Glucose-1-phosphatase, EC 3.1.3.10
   D-Glucose 1-phosphate + H2O -> D-Glucose + Phosphate  (periplasm)
   Genes: agp

6. Phosphoglycerate mutase, EC 5.4.2.1, 5.4.2.11, 5.4.2.12
   D-Glycerate 2-phosphate <-> 3-Phospho-D-glycerate  (cytosol)
   Genes: yibO or gpmB or gpmA

7. Phosphoglycerate kinase, EC 2.7.2.3
   3-Phospho-D-glycerate + ATP <-> 3-Phospho-D-glyceroyl phosphate + ADP  (cytosol)
   Genes: pgk

8. Glyceraldehyde-3-phosphate dehydrogenase, EC 1.2.1.12, 1.2.1.59
   Glyceraldehyde 3-phosphate + Nicotinamide adenine dinucleotide + Phosphate <-> 3-Phospho-D-glyceroyl phosphate + H+ + Nicotinamide adenine dinucleotide - reduced  (cytosol)
   Genes: gapA

9. Fructose 6-phosphate aldolase, EC 4.1.2
   D-Fructose 6-phosphate <-> Dihydroxyacetone + Glyceraldehyde 3-phosphate  (cytosol)
   Genes: mipB or fsaB

10. Fructose-bisphosphate aldolase, EC 4.1.2.13
   D-Fructose 1,6-bisphosphate <-> Dihydroxyacetone phosphate + Glyceraldehyde 3-phosphate  (cytosol)
   Genes: S2285 or S1565 or fba

11. Triose-phosphate isomerase, EC 5.3.1.1
   Dihydroxyacetone phosphate <-> Glyceraldehyde 3-phosphate  (cytosol)
   Genes: tpiA

12. Fructose-bisphosphatase, EC 3.1.3.11
   D-Fructose 1,6-bisphosphate + H2O -> D-Fructose 6-phosphate + Phosphate  (cytosol)
   Genes: glpX or fbp or yggF

13. Glucose-6-phosphate isomerase, EC 5.3.1.9
   D-Glucose 6-phosphate <-> D-Fructose 6-phosphate  (cytosol)
   Genes: pgi

14. Phosphofructokinase, EC 2.7.1.11
   ATP + D-Fructose 6-phosphate -> ADP + D-Fructose 1,6-bisphosphate + H+  (cytosol)
   Genes: pfkA or pfkB

15. Glucose-6-phosphate phosphatase, EC 3.1.3.9, 3.1.3.58
   D-Glucose 6-phosphate + H2O -> D-Glucose + Phosphate  (cytosol)
   Genes: S0815

16. Hexokinase (D-glucose:ATP), EC 2.7.1.1, 2.7.1.2
   ATP + D-Glucose -> ADP + D-Glucose 6-phosphate + H+  (cytosol)
   Genes: glk

17. 1,4-alpha-glucan branching enzyme (glycogen -> bglycogen), EC 2.4.1.18
   Glycogen -> Branching glycogen  (cytosol)
   Genes: glgB

18. Glycogen phosphorylase, EC 2.4.1.1
   Branching glycogen + Phosphate -> D-Glucose 1-phosphate  (cytosol)
   Genes: malP or glgP

19. Glucose-1-phosphate adenylyltransferase, EC 2.7.7.27
   ATP + D-Glucose 1-phosphate + H+ -> ADPglucose + Diphosphate  (cytosol)
   Genes: glgC

20. Glycogen synthase (ADPGlc), EC 2.4.1.21
   ADPglucose -> ADP + Glycogen + H+  (cytosol)
   Genes: glgA

21. Glycogen phosphorylase
   Glycogen + Phosphate -> D-Glucose 1-phosphate  (cytosol)
   Genes: glgP or malP

22. Glycogen debranching enzyme (bglycogen -> glycogen), EC 2.4.1.18
   Branching glycogen -> Glycogen  (cytosol)
   Genes: glgX

Subsystem: Glycolysis/Gluconeogenesis